Class: ion channel

Ligands:
Hg2+ (inhibitor, non-selective; human)
phloretin (inhibitor, non-selective; human)

Target: AQP9
Family: Aquaporins
Genes: human AQP9; mouse Aqp9; rat Aqp9